thermospermine + O2 + H2O = 3-aminopropanal + spermidine + H2O2
Rhea reaction RHEA:57836

Left side:
- thermospermine [thermosperminium(4+)]: CHEBI:59903; formula C10H30N4, charge 4; SMILES [NH3+]CCCC[NH2+]CCC[NH2+]CCC[NH3+]
- O2 [dioxygen]: CHEBI:15379; formula O2, charge 0; SMILES O=O
- H2O [water]: CHEBI:15377; formula H2O, charge 0; SMILES O
Right side:
- 3-aminopropanal [3-ammoniopropanal]: CHEBI:58374; formula C3H8NO, charge 1; SMILES [NH3+]CCC=O
- spermidine [spermidine(3+)]: CHEBI:57834; formula C7H22N3, charge 3; SMILES [NH3+]CCCC[NH2+]CCC[NH3+]
- H2O2 [hydrogen peroxide]: CHEBI:16240; formula H2O2, charge 0; SMILES OO
Reaction SMILES (left to right): [NH3+]CCCC[NH2+]CCC[NH2+]CCC[NH3+].O=O.[H]O[H]>>[H]C(=O)CC[NH3+].[NH3+]CCCC[NH2+]CCC[NH3+].[H]OO[H]
Status: approved, chemically balanced.
Gene Ontology function: GO:1990534 thermospermine oxidase activity

Enzymes curated in Swiss-Prot (8 proteins, 2 organisms):
- Arabidopsis thaliana (Mouse-ear cress): PAO1, Polyamine oxidase 1 (Q9FNA2; experimental; PMID:16778015); PAO3, Polyamine oxidase 3 (Q9LYT1; experimental; PMID:18583528); PAO5, Probable polyamine oxidase 5 (Q9SU79; experimental; PMID:24550437)
- Oryza sativa subsp. japonica (Rice): PAO7, Polyamine oxidase 7 (Q0J290; experimental; PMID:24634478); PAO5, Polyamine oxidase 5 (Q0J954; experimental; PMID:21796433); PAO1, Polyamine oxidase 1 (Q5NAI7; experimental; PMID:24105034); PAO3, Polyamine oxidase 3 (Q7X809; experimental; PMID:21796433); PAO4, Polyamine oxidase 4 (Q7XR46; experimental; PMID:21796433)

Literature: PMID:21081665, PMID:24634478
